MNXR192359: pheophorbidase

Reaction: pheophorbide a (MNXM1108548) + H(+) (MNXM1) + H2O (WATER) = CO2 (MNXM13) + methanol (MNXM729799) + pyropheophorbide a (MNXM733061)
Mass and charge balanced.
Compounds:
- pheophorbide a (MNXM1108548; chebi:58687), C35H34N4O5, charge -2, SMILES C=CC1=C(C)/C2=C/C3=N/C(=C4\C5=C(C(=O)[C-]4C(=O)OC)C(C)=C(/C=C4\N=C(/C=C/1N2)C(C)=C4CC)N5)[C@@H](CCC(=O)[O-])[C@@H]3C
- H(+) (MNXM1; mnx:PROTON), H, charge 1, SMILES [H+]
- H2O (WATER; mnx:WATER), H2O, charge 0, SMILES [H]O[H]
- CO2 (MNXM13; chebi:16526), CO2, charge 0, SMILES O=C=O
- methanol (MNXM729799; chebi:17790), CH4O, charge 0, SMILES [H]OC([H])([H])[H]
- pyropheophorbide a (MNXM733061; chebi:58742), C33H33N4O3, charge -1, SMILES C=CC1=C(C)/C2=C/C3=N/C(=C4/CC(=O)C5=C4NC(=C5C)/C=C4\N=C(/C=C/1N2)C(C)=C4CC)[C@@H](CCC(=O)[O-])[C@@H]3C
EC numbers: 3.1.1.82 (pheophorbidase)

The same reaction in each source database:
- MetaCyc 3.1.1.82-RXN: pheophorbide a + H2O + H+ => pyropheophorbide a + methanol + CO2
- Rhea 32483: pheophorbide a + H2O + H(+) = pyropheophorbide a + methanol + CO2
